Pathway figure: Proposed model of the crosstalk between canonical and non-canonical WNT-signaling in melanoma
Paper: WNT Signaling in Melanoma. Anna Gajos-Michniewicz, et al. Int J Mol Sci. 2020 Jul;21(14):4852. PMC7402324, F3
Automatic matches of the figure's words to Homo sapiens gene names (unchecked): CDH2, CTNNB1, ARF6, SIAH2, CD44, MITF, BCL9, LRP6, LRP5, ROR2

Caption: Proposed model of the crosstalk between canonical and non-canonical WNT-signaling in melanoma. In the canonical WNT pathway, WNT–FZD/LRP5/6 interaction initiates β-catenin dependent signaling. β-catenin translocates to the nucleus to drive the transcription of target genes. This is critical for early steps of transformation when melanocytes bypass senescence and start to proliferate, thus promoting first the radial then vertical growth of melanoma. An increase of WNT5A that activates non-canonical WNT-signaling inhibits β-catenin-signaling and enhances the invasiveness of melanoma cells crucial for metastatic spreading of melanoma. Green and red arrows indicate increase and decrease, respectively.
